Reaction: H2O + 2-Aminobenzoyl-KLRSRKQ-N-(2,4-dinitrophenyl)ethylenediamine <-> 2-Aminobenzoyl-KLR + SRKQ-N-(2,4-dinitrophenyl)ethylenediamine (SABIO-RK)

Homo sapiens: Serine endopeptidases (EC 3.4.21), KLK6 (Q92876). Source: Substrate specificity of human kallikrein 6: salt and glycosaminoglycan activation effects (PMID 16321973).
  - H2O + 2-Aminobenzoyl-KLRSRKQ-N-(2,4-dinitrophenyl)ethylenediamine => 2-Aminobenzoyl-KLR + SRKQ-N-(2,4-dinitrophenyl)ethylenediamine; recombinant; pH 7.5, 37 °C; concentration(unknown compound) 7.5e-09 to 1.5e-08 M, kcat 6.3 s^-1, Km(2-Aminobenzoyl-KLRSRKQ-N-(2,4-dinitrophenyl)ethylenediamine) 4e-06 M, concentration(2-Aminobenzoyl-KLRSRKQ-N-(2,4-dinitrophenyl)ethylenediamine) 1e-07 to 1e-05 M, kcat/Km(2-Aminobenzoyl-KLRSRKQ-N-(2,4-dinitrophenyl)ethylenediamine) 1.575e+06 M^-1 s^-1
  - 2-Aminobenzoyl-KLRSRKQ-N-(2,4-dinitrophenyl)ethylenediamine + H2O => SRKQ-N-(2,4-dinitrophenyl)ethylenediamine + 2-Aminobenzoyl-KLR; recombinant; pH 9, 37 °C; kcat 0.3 s^-1, concentration(2-Aminobenzoyl-KLRSRKQ-N-(2,4-dinitrophenyl)ethylenediamine) 1e-07 to 1e-05 M, concentration(unknown compound) 7.5e-09 to 1.5e-08 M, kcat/Km(2-Aminobenzoyl-KLRSRKQ-N-(2,4-dinitrophenyl)ethylenediamine) 2.31e+05 M^-1 s^-1, Km(2-Aminobenzoyl-KLRSRKQ-N-(2,4-dinitrophenyl)ethylenediamine) 1.3e-06 M